Pentachlorophenol
Bos taurus, Comparative Toxicogenomics Database, MeSH D010416

Pentachlorophenol binds to protein:
- ALB (PMID 12049848)
